MNXR117152: GDP-mannose:D-Glc-beta-(1->4)-Glc-alpha-1-diphospho-ditrans,octacis-undecaprenol 3-alpha-mannosyltransferase

Reaction: GDP + H(+) + alpha-D-Man-(1->3)-beta-D-Glc-(1->4)-alpha-D-Glc-PP-Und = GDP-alpha-D-mannose + beta-D-Glc-(1->4)-alpha-D-Glc-PP-Und
Mass and charge balanced.
Compounds:
- GDP (MNXM1103285; chebi:58189), C10H12N5O11P2, charge -3, SMILES NC1=NC2=C(N=CN2[C@@H]2O[C@H](COP(=O)([O-])OP(=O)([O-])[O-])[C@@H](O)[C@H]2O)C(=O)N1
- H(+) (MNXM1; mnx:PROTON), H, charge 1, SMILES [H+]
- alpha-D-Man-(1->3)-beta-D-Glc-(1->4)-alpha-D-Glc-PP-Und (MNXM733633; metacycM:CPD-12769), C73H120O22P2, charge -2, SMILES C/C=C(/C)CC/C=C(/C)CC/C=C(/C)CC/C=C(/C)CC/C=C(/C)CC/C=C(/C)CC/C=C(/C)CC/C=C(/C)CC/C=C(\C)CC/C=C(\C)CC/C=C(\C)COP(=O)([O-])OP(=O)([O-])O[C@H]1O[C@H](CO)[C@@H](O[C@@H]2O[C@H](CO)[C@@H](O)[C@H](O[C@H]3O[C@H](CO)[C@@H](O)[C@H](O)[C@@H]3O)[C@H]2O)[C@H](O)[C@H]1O
- GDP-alpha-D-mannose (MNXM1104188; chebi:57527), C16H23N5O16P2, charge -2, SMILES NC1=NC2=C(N=CN2[C@@H]2O[C@H](COP(=O)([O-])OP(=O)([O-])O[C@H]3O[C@H](CO)[C@@H](O)[C@H](O)[C@@H]3O)[C@@H](O)[C@H]2O)C(=O)N1
- beta-D-Glc-(1->4)-alpha-D-Glc-PP-Und (MNXM13291; metacycM:CPD-12768), C67H110O17P2, charge -2, SMILES C/C=C(/C)CC/C=C(/C)CC/C=C(/C)CC/C=C(/C)CC/C=C(/C)CC/C=C(/C)CC/C=C(/C)CC/C=C(/C)CC/C=C(\C)CC/C=C(\C)CC/C=C(\C)COP(=O)([O-])OP(=O)([O-])O[C@H]1O[C@H](CO)[C@@H](O[C@@H]2O[C@H](CO)[C@@H](O)[C@H](O)[C@H]2O)[C@H](O)[C@H]1O
EC numbers: 2.4.1.252 (GDP-mannose:cellobiosyl-diphosphopolyprenol alpha-mannosyltransferase)

The same reaction in each source database:
- MetaCyc RXN-11788: GDP-alpha-D-mannose + beta-D-Glc-(1->4)-alpha-D-Glc-PP-Und => GDP + alpha-D-Man-(1->3)-beta-D-Glc-(1->4)-alpha-D-Glc-PP-Und + H+
- ModelSEED rxn22135 (GDP-mannose:D-Glc-beta-(1->4)-Glc-alpha-1-diphospho-ditrans,octacis-undecaprenol 3-alpha-mannosyltransferase; AceA; GDP-mannose:cellobiosyl-diphosphopolyprenol alpha-mannosyltransferase; GumH; RXN-11788.c; alpha1,3-mannosyltransferase AceA): GDP-mannose + D-Glc-beta-(1,4)-Glc-alpha-1-diphosphoundecaprenol = GDP + D-Man-alpha-(1,3)-D-Glc-beta-(1,4)-Glc-alpha-1-diphosphoundecaprenol
